Curated chemical-gene interactions, Comparative Toxicogenomics Database
Organism: Mus musculus

The compound results in decreased expression of protein:
- Tyr (PMID 23286867)

Effects on cell and tissue processes:
- the compound results in increased negative regulation of melanin biosynthetic process, in Embryo, Mammalian, Skin, Melanocytes, Cell Line (PMID 23286867)

Compound: decaprenoic acid (MeSH C043081)
